MNXR181933: aldehyde dehydrogenase [NAD(P)+]

Reaction: (11E,13Z)-icosa-11,14-dienoate + NADPH = NADP(+) + Palustradienal + H2O
Not balanced or not checked.
EC numbers: 1.2.1.5 (aldehyde dehydrogenase [NAD(P)(+)])

The same reaction in each source database:
- ModelSEED rxn36623 (aldehyde dehydrogenase [NAD(P)+]; ALDEHYDE-DEHYDROGENASE-NADORNOP+-RXN.c.metaexp.CPD-8716_CPD-9844_NADP_NADPH; ALDH; aldehyde:NAD(P)+ oxidoreductase): H2O + NADP + 4 H+ + Palustradienal = NADPH + (11E,13Z)-eicosadienoate
